Possible Homo sapiens genes, matched automatically to the figure's text: SOX2, SOX3, OTX2, LHX2, FEZ1, SIX3, PROX1, HESX1, GBX2, AVP, VIP, FOXG1, SIX6, EN1, WNT1, WNT8B, BMP4, LMO4, SHH

Caption: GRN and SBN circuits. (A) Circuit diagram representing the GRN controlling forebrain specification at midlate gastrula stage. The diagram shows the regulatory activity of key developmental transcription factors implicated in the specification of the different forebrain domains. Modified from ref. . (B) Simplified circuit diagram representing the core social behavior neural network for aggression, plus several key regions in the mesolimbic reward pathway. Some individual cell populations within these regions that play a known role in aggression are outlined within each structure. Dotted gray lines represent known physical connections between the brain regions. The black line represents one functional connection that has been recently quantified in mice, the inhibitory projection from lateral septum (LS) to the ventrolateral portion of the ventromedial nucleus of the hypothalamus (VMHvl) (). The pallium is shaded in blue, medial ganglion eminence (MGE) and anterior entopeduncular area (AEP) are shaded in yellow, lateral ganglionic eminence (LGE) is shaded in red, the preoptic area (POA) is shaded in orange, the hypothalamus is shaded in purple, and the midbrain is shaded in gray. HIP, hippocampus; NAcc, nucleus accumbens; OB/VNO, olfactory bulb and vomeronasal organ; VTA, ventral tegmental area.
Paper: Applying gene regulatory network logic to the evolution of social behavior. Nicole M. Baran, et al. Proc Natl Acad Sci U S A. 2017 Jun 6;114(23):5886-5893. PMC5468628, F1
Pathway figure: GRN and SBN circuits
